One subsystem of iECUMN_1333, a genome-scale metabolic model of Escherichia coli UMN026: 41 reactions and 40 genes.

- S-Adenosyl-L-methionine + H+ => S-Adenosylmethioninamine + CO2 in the cytosol. Adenosylmethionine decarboxylase (EC 4.1.1.50), encoded by speD [ECUMN_0117].
- 1,5-Diaminopentane + S-Adenosylmethioninamine => 5-Methylthioadenosine + H+ + N-3-aminopropyl-1,5-diaminopentane in the cytosol. Aminopropylcadaverine synthase (EC 2.5.1.16), encoded by speE [ECUMN_0118].
- 5-Methylthioadenosine + H2O => 5-Methylthio-D-ribose + Adenine in the cytosol. Methylthioadenosine nucleosidase (EC 3.2.2.9, 3.2.2.16), encoded by pfs [ECUMN_0157].
- S-Adenosylmethioninamine + Putrescine => 5-Methylthioadenosine + H+ + Spermidine in the cytosol. Spermidine synthase (EC 2.5.1.16), encoded by speE [ECUMN_0118].
- ATP + Reduced glutathione + Spermidine => ADP + Glutathionylspermidine + H+ + Phosphate in the cytosol. Glutathionylspermidine synthetase (EC 6.3.1.8, 6.3.1.9), encoded by gss [ECUMN_3472].
- Glutathionylspermidine + H2O => Reduced glutathione + Spermidine in the cytosol. Glutathionylspermidine amidase (EC 3.5.1.-, 3.5.1.78), encoded by gss [ECUMN_3472].
- Acetyl-CoA + Spermidine => CoA + H+ + N8-Acetylspermidine in the cytosol. Spermidine acetyltransferase (N8) (EC 2.6.1.29, 2.3.1.57), encoded by speG [ECUMN_1869].
- Acetyl-CoA + Spermidine => N1-Acetylspermidine + CoA + H+ in the cytosol. Spermidine acetyltransferase (EC 2.3.1.57), encoded by speG [ECUMN_1869].
- N2-Acetyl-L-ornithine + H2O => Acetate + Ornithine in the cytosol. Acetylornithine deacetylase (EC 3.5.1.16, 3.5.1.14), encoded by argE [ECUMN_4488].
- H+ + Ornithine => CO2 + Putrescine in the cytosol. Ornithine Decarboxylase (EC 4.1.1.17), encoded by speC [ECUMN_3320].
- 2-Oxoglutarate + Putrescine => 4-Aminobutanal + L-Glutamate in the cytosol. Putrescine Transaminase (EC 2.6.1.29, 2.6.1.82), encoded by ygjG [ECUMN_3556].
- 4-Aminobutanal + H2O + NAD+ => 4-Aminobutanoate + 2 H+ + NADH in the cytosol. Aminobutyraldehyde dehydrogenase (EC 1.2.1.19, 1.2.1.3, 1.2.1.-), encoded by ydcW [ECUMN_1692].
- 4-Aminobutanoate + 2-Oxoglutarate => L-Glutamate + Succinic semialdehyde in the cytosol. 4-aminobutyrate transaminase (EC 2.6.1.19), encoded by gabT [ECUMN_2986] or puuE [ECUMN_1608].
- Acetyl-CoA + L-Glutamate => N-Acetyl-L-glutamate + CoA + H+ in the cytosol. N-acetylglutamate synthase (EC 2.3.1.1), encoded by argA [ECUMN_3145].
- N-Acetyl-L-glutamate + ATP => N-Acetyl-L-glutamyl 5-phosphate + ADP in the cytosol. Acetylglutamate kinase (EC 2.7.2.8), encoded by argB [ECUMN_4490].
- N-Acetyl-L-glutamate 5-semialdehyde + NADP+ + Phosphate <=> N-Acetyl-L-glutamyl 5-phosphate + H+ + NADPH in the cytosol. N-acetyl-g-glutamyl-phosphate reductase (EC 1.2.1.38), encoded by argC [ECUMN_4489].
- N2-Acetyl-L-ornithine + 2-Oxoglutarate <=> N-Acetyl-L-glutamate 5-semialdehyde + L-Glutamate in the cytosol. Acetylornithine transaminase (EC 2.6.1.11), encoded by astC [ECUMN_2037] or argD [ECUMN_3822].
- N-Acetyl-L-glutamate 5-semialdehyde + H2O => Acetate + L-Glutamate 5-semialdehyde in the cytosol. N-acetylornithine deacetylase, encoded by argE [ECUMN_4488].
- L-Glutamate 5-semialdehyde => 1-Pyrroline-5-carboxylate + H2O + H+ in the cytosol. L-glutamate 5-semialdehyde dehydratase (spontaneous), spontaneous (no gene).
- 1-Pyrroline-5-carboxylate + 2 H2O + NAD+ => L-Glutamate + H+ + NADH in the cytosol. 1-pyrroline-5-carboxylate dehydrogenase (EC 1.5.1.12, 1.2.1.88), encoded by putA [ECUMN_1197].
- ATP + L-Glutamate => ADP + L-Glutamate 5-phosphate in the cytosol. Glutamate 5-kinase (EC 2.7.2.11), encoded by proB [ECUMN_0308].
- L-Glutamate 5-phosphate + H+ + NADPH => L-Glutamate 5-semialdehyde + NADP+ + Phosphate in the cytosol. Glutamate-5-semialdehyde dehydrogenase (EC 1.2.1.41), encoded by proA [ECUMN_0309].
- 2-keto-4-methylthiobutyrate + L-Glutamate => 2-Oxoglutarate + L-Methionine in the cytosol. 2-keto-4-methylthiobutyrate transamination (EC 2.6.1.57, 2.6.1.5), encoded by tyrB [ECUMN_4588].
- 2-Oxoglutarate + N2-Succinyl-L-ornithine => L-Glutamate + N2-Succinyl-L-glutamate 5-semialdehyde in the cytosol. Succinylornithine transaminase (EC 2.6.1.81), encoded by astC [ECUMN_2037].
- H2O + NAD+ + N2-Succinyl-L-glutamate 5-semialdehyde => 2 H+ + NADH + N2-Succinyl-L-glutamate in the cytosol. Succinylglutamic semialdehyde dehydrogenase (EC 1.2.1.71), encoded by astD [ECUMN_2035].
- H2O + N2-Succinyl-L-glutamate => L-Glutamate + Succinate in the cytosol. Succinylglutamate desuccinylase (EC 3.5.1.96), encoded by astE [ECUMN_2033].
- 1-Pyrroline-5-carboxylate + 2 H+ + NADPH => NADP+ + L-Proline in the cytosol. Pyrroline-5-carboxylate reductase (EC 1.5.1.2), encoded by proC [ECUMN_0424].
- FAD + L-Proline => 1-Pyrroline-5-carboxylate + FADH2 + H+ in the cytosol. Proline dehydrogenase (EC 1.5.-.-, 1.5.99.8), encoded by putA [ECUMN_1197].
- H+ + NADH + Succinic semialdehyde <=> Gamma-hydroxybutyrate + NAD+ in the cytosol. Gamma-hydroxybutyrate dehydrogenase (NADH) (EC 1.1.1.61), encoded by yihU [ECUMN_4409].
- H2O + NAD+ + Succinic semialdehyde => 2 H+ + NADH + Succinate in the cytosol. Succinate-semialdehyde dehydrogenase (NAD) (EC 1.2.1.16, 1.2.1.24), encoded by yneI [ECUMN_1793].
- H2O + NADP+ + Succinic semialdehyde => 2 H+ + NADPH + Succinate in the cytosol. Succinate-semialdehyde dehydrogenase (NADP) (EC 1.2.1.79, 1.2.1.16), encoded by gabD [ECUMN_2985] or yneI [ECUMN_1793].
- Carbamoyl phosphate + Ornithine <=> L-Citrulline + H+ + Phosphate in the cytosol. Ornithine carbamoyltransferase (EC 2.1.3.3), encoded by argI [ECUMN_4786].
- L-Aspartate + ATP + L-Citrulline => AMP + N(omega)-(L-Arginino)succinate + H+ + Diphosphate in the cytosol. Argininosuccinate synthase (EC 6.3.4.5), encoded by argG [ECUMN_3653].
- N(omega)-(L-Arginino)succinate <=> L-Arginine + Fumarate in the cytosol. Argininosuccinate lyase (EC 4.3.2.1), encoded by argH [ECUMN_4491].
- L-Arginine + H+ => Agmatine + CO2 in the cytosol. Arginine decarboxylase (EC 4.1.1.19), encoded by adiA [ECUMN_4649].
- Agmatine + H2O => Putrescine + Urea in the cytosol. Agmatinase (EC 3.5.3.11), encoded by speB [ECUMN_3288].
- L-Arginine + Succinyl-CoA => CoA + H+ + N2-Succinyl-L-arginine in the cytosol. Arginine succinyltransferase (EC 2.3.1.109), encoded by astA [ECUMN_2036].
- 2 H2O + 2 H+ + N2-Succinyl-L-arginine => CO2 + 2 Ammonium + N2-Succinyl-L-ornithine in the cytosol. Succinylarginine dihydrolase (EC 3.5.3.23), encoded by astB [ECUMN_2034].
- H2O + L-Prolinylglycine => Glycine + L-Proline in the cytosol. Aminopeptidase (pro-gly), encoded by pepA [ECUMN_4792] or pepD [ECUMN_0303] or pepB [ECUMN_2843] or pepN [ECUMN_1126].
- L-Arginine + H+ => Agmatine + CO2 in the periplasm. Arginine decarboxylase (EC 4.1.1.19), encoded by speA [ECUMN_3290].
- 2 ATP + L-Glutamine + H2O + Bicarbonate => 2 ADP + Carbamoyl phosphate + L-Glutamate + 2 H+ + Phosphate in the cytosol. Carbamoyl-phosphate synthase (glutamine-hydrolysing) (EC 6.3.5.5), encoded by carA [ECUMN_0033] and carB [ECUMN_0034].

Subsystem: Arginine and Proline Metabolism